KRTAP10-4 (Homo sapiens): relations recorded in Comparative Toxicogenomics Database

KRTAP10-4 is affected by Resveratrol [PMID 23557933]; benzo[a]pyrene [PMID 27901495]; valproic acid [PMID 29154799].